Postsynaptic nicotinic acetylcholine receptors

Organism: Homo sapiens
Source: Reactome R-HSA-622327; GO: chemical synaptic transmission (GO:0007268)

Nicotinic acetylcholine receptors are found in the postsynaptic terminals and these receptors are responsible in mediating postsynaptic currents. Most common types of neuronal postsynaptic nicotinic acetylcholine receptors are homomeric alpha 7 containing acetylcholine receptors. The densities of acetylcholine receptors are found to be similar to NMDA and AMPA receptors at these sites. Nicotinic acetylcholine receptors may permit both sodium and calcium ions, however, the ratio of sodium and calcium influx makes the receptors either highly sodium permeable or highly calcium permeable.
Evidence (PubMed): 17689497, 12036180, 17009926

Parent pathway: Acetylcholine binding and downstream events
Contains the pathways:
- Highly sodium permeable postsynaptic acetylcholine nicotinic receptors
- Highly calcium permeable postsynaptic nicotinic acetylcholine receptors

Genes (sub-pathways included) (14): CHRNA1, CHRNA2, CHRNA3, CHRNA4, CHRNA5, CHRNA6, CHRNA7, CHRNA9, CHRNB2, CHRNB3, CHRNB4, CHRND, CHRNE, CHRNG